ZEB1 (Homo sapiens): relations recorded in PhosphoSitePlus

ZEB1 has its phosphorylation controlled by ATM [PMID 25086746].